Organism: Homo sapiens
Source: HGNC, mainclass

Members (5):
1. CRTAP, P3H1, P3H2, P3H3, P3H4

Category: Prolyl 3-hydroxylase family